# alpha-copaene synthase
EC 4.2.3.133
Class: Lyases > Carbon-oxygen lyases > Acting on phosphates
Systematic name: (2E,6E)-farnesyl-diphosphate diphosphate-lyase (cyclizing, alpha-copaene-forming)

## Reaction
  (2E,6E)-farnesyl diphosphate = (-)-alpha-copaene + diphosphate

## Reactions in KEGG
  trans,trans-Farnesyl diphosphate <=> alpha-Copaene + Diphosphate (R10584)

## Substrates
  (2E,6E)-farnesyl diphosphate

## Products
  (-)-alpha-copaene; diphosphate

## Comment
  Isolated from Helianthus annuus (sunflower). The enzyme also produces beta-caryophyllene, delta-cadinene and traces of other sesquiterpenoids. See EC 4.2.3.13 (+)-delta-cadinene synthase, EC 4.2.3.57 (-)-beta-caryophyllene synthase.

## Orthologs
  alpha-copaene/(+)-delta-cadinene synthase (TPS1, K22065)

## History
  EC 4.2.3.133 created 2012

## References
  Gopfert JC et al. Identification, functional characterization and developmental regulation of sesquiterpene synthases from sunflower capitate glandular trichomes. BMC Plant Biol 9:86 (2009) PMID:19580670
  Xie X et al. Functional characterization of four sesquiterpene synthases from Ricinus communis (castor bean). Phytochemistry 78:20-8 (2012) PMID:22459969
